2,5-dihydroxypyridine 5,6-dioxygenase
Rhea reaction RHEA:27522

Enzyme classification: EC 1.13.11.9, 2,5-dihydroxypyridine 5,6-dioxygenase
Equation: 2,5-dihydroxypyridine + O2 = N-formylmaleamate + H(+)
Left side:
- 2,5-dihydroxypyridine [pyridine-2,5-diol]: CHEBI:16364; formula C5H5NO2, charge 0; SMILES Oc1ccc(O)nc1
- O2 [dioxygen]: CHEBI:15379; formula O2, charge 0; SMILES O=O
Right side:
- N-formylmaleamate: CHEBI:59911; formula C5H4NO4, charge -1; SMILES O=CNC(=O)/C=C\C(=O)[O-]
- H(+) [hydron]: CHEBI:15378; formula H, charge 1; SMILES [H+]
Reaction SMILES (left to right): OC1=CN=C(O)C=C1.O=O>>O=CNC(=O)/C=C\C(=O)[O-].[H+]
Status: approved, chemically balanced.
Gene Ontology function: GO:0047075 2,5-dihydroxypyridine 5,6-dioxygenase activity
Cross-references: MetaCyc 1.13.11.9-RXN; KEGG R09125

Enzymes curated in Swiss-Prot (1 proteins, 1 organisms):
- Pseudomonas putida (strain ATCC 47054 / DSM 6125 / CFBP 8728 / NCIMB 11950 / KT2440): nicX, 2,5-dihydroxypyridine 5,6-dioxygenase (Q88FY1; experimental; PMID:18678916, PMID:5578917, PMID:5578918)

Literature: PMID:5578917, PMID:18678916, PMID:5578918
